Organism: Rhizobiales
Source: RegPrecise 3
Regulator type: Transcription factor
Genomes: Mesorhizobium loti MAFF303099 (4 genes); Rhizobium sp. NGR234 (4 genes); Rhizobium leguminosarum bv. viciae 3841 (4 genes); Sinorhizobium meliloti 1021 (4 genes); Rhizobium etli CFN 42 (4 genes)
Most common sites: AATGATAGAAACTATCTTT, AAAGATAGTTTCTATCATT, TTTGAGAGAATATATCATG, CATGATATATTCTCTCAAA, CCTGATGGATTCAATCATG, TTTGATAGATTATATCAAG

Regulated gene orthologs, most conserved first:
- mocD (putative hydrocarbon oxygenase MocD): 5 of 5 genomes (mlr4998, NGR_b17110, pRL110622, SM_b20818, RHE_PE00446)
- mocE (putative Rieske-like ferredoxin MocE): 5 of 5 genomes (mlr4999, NGR_b17100, pRL110621, SMb20819, RHE_PE00445)
- mocF (putative ferredoxin reductase protein MocF): 5 of 5 genomes (mlr5000, NGR_b17090, pRL110620, SMb20820, RHE_PE00444)
- mocR (Transcriptional regulator, LacI family): 5 of 5 genomes (mll4997, NGR_b17120, pRL110623, SMb20817, RHE_PE00447)

Regulog: MocR - Rhizobiales
Biological process: Rhizopine catabolism
Effector: rhizopine
Regulator family: LacI
